(S)-2,3-dihydrodipicolinate + NADP(+) = dipicolinate + NADPH + H(+)
Rhea reaction RHEA:47092

Participants:
- (S)-2,3-dihydrodipicolinate [(S)-2,3-dihydrodipicolinate(2−)]: CHEBI:30620; formula C7H5NO4, charge -2; SMILES O=C([O-])C1=N[C@H](C(=O)[O-])CC=C1
- NADP(+) [NADP(3−)]: CHEBI:58349; formula C21H25N7O17P3, charge -3; SMILES NC(=O)c1ccc[n+]([C@@H]2O[C@H](COP(=O)([O-])OP(=O)([O-])OC[C@H]3O[C@@H](n4cnc5c(N)ncnc54)[C@H](OP(=O)([O-])[O-])[C@@H]3O)[C@@H](O)[C@H]2O)c1
- dipicolinate [dipicolinate(2−)]: CHEBI:36167; formula C7H3NO4, charge -2; SMILES O=C([O-])c1cccc(C(=O)[O-])n1
- NADPH [NADPH(4−)]: CHEBI:57783; formula C21H26N7O17P3, charge -4; SMILES NC(=O)C1=CN([C@@H]2O[C@H](COP(=O)([O-])OP(=O)([O-])OC[C@H]3O[C@@H](n4cnc5c(N)ncnc54)[C@H](OP(=O)([O-])[O-])[C@@H]3O)[C@@H](O)[C@H]2O)C=CC1
- H(+) [hydron]: CHEBI:15378; formula H, charge 1; SMILES [H+]
Reaction SMILES (left to right): O=C([O-])C1=N[C@H](C(=O)[O-])CC=C1.NC(=O)C1=CC=C[N+]([C@@H]2O[C@H](COP(=O)([O-])OP(=O)([O-])OC[C@H]3O[C@@H](N4C=NC5=C4N=CN=C5N)[C@H](OP(=O)([O-])[O-])[C@@H]3O)[C@@H](O)[C@H]2O)=C1>>O=C([O-])C1=CC=CC(C(=O)[O-])=N1.NC(=O)C1=CN([C@@H]2O[C@H](COP(=O)([O-])OP(=O)([O-])OC[C@H]3O[C@@H](N4C=NC5=C4N=CN=C5N)[C@H](OP(=O)([O-])[O-])[C@@H]3O)[C@@H](O)[C@H]2O)C=CC1.[H+]
Status: approved, chemically balanced.

Enzymes curated in Swiss-Prot (2 proteins, 1 organisms):
- Bacillus subtilis (strain 168): dpaA, Dipicolinate synthase subunit A (Q04809); dpaB, Dipicolinate synthase subunit B (Q04810)

Literature: PMID:8345520
